iRhto1108C (BioModels MODEL2408140001): Taurine and hypotaurine metabolism
Organism: an unnamed organism
2 reactions and 2 genes.
The model assigns no subsystems; reactions are grouped by the KEGG pathway of their KEGG reaction, so a group may be only a fragment of its pathway.

reaction | equation | compartment | EC | gene rule | PMID
glutamate dehydrogenase (NAD) | L-glutamate + H2O + NAD -> 2-oxoglutarate + H+ + NADH + ammonium | cytoplasm | 1.4.1.2 | GDH2 [rt1488] | -
acetate kinase | acetate + ATP <-> Acetylphosphate + ADP | cytoplasm | 2.7.2.1, 2.7.2.15 | rt5015 | -

Genes: GDH2, rt5015